Caption: Fate of glutamine (Gln) and the origin of ornithine (Orn) in the enterocyte. A small portion (14%) of the Gln carbon is incorporated into protein or other acid-insoluble material, whereas most of the Gln is deamidated to glutamate (Glu) and ammonia by action of mitochondria glutaminase (). Glutamate can be transaminated (2a) or oxidized by glutamate dehydrogenase (2b) to α-ketoglutarate (α-KG) and ammonia. Since this is a reversible reaction, glutamine may exchange its amino group. α-KG is further metabolized to ketoacids and CO2 and accounts for 18 and 57% of the glutamine carbon, respectively. Glu is converted to glutamate-semialdehyde (GSA) by pyrroline-5-carboxylate (P5C) synthase (), which is the substrate for Orn transaminase (OAT; 4), generating Orn. Proline (Pro) can be oxidized to P5C by action of proline oxidase (); P5C spontaneously interconverts to GSA (). Ornithine can be generated directly by hydrolysis of arginine (Arg) by arginase (). Carbamyl phosphate (CP), which is synthesized from CO2 and ammonia by action of carbomyl phosphate synthase (), condenses with Orn by action of Orn carbomyl transferase () to generate citrulline (Cit). Cit accounts for 6% of glutamine carbon. Other enzymes involved in this pathway are P5C dehydrogenase () and P5C reductase (). Based on Windmueller and Spaeth () and Smith et al. ().
Paper: Glutamine: precursor or nitrogen donor for citrulline synthesis?. Juan C. Marini, et al. Am J Physiol Endocrinol Metab. 2010 Jul;299(1):E69-E79. PMC2904050, F1
Pathway figure: Fate of glutamine (Gln) and the origin of ornithine (Orn) in the enterocyte
